YNCG0036W (SGD:S000006523)
Organism: Saccharomyces cerevisiae S288C
Type: Gene Ontology causal activity model

Annotated activities:
- YNCG0036W acts in translational elongation [curator inference: PMID 9023104]
- YNCG0036W has triplet codon-amino acid adaptor activity [match to sequence model: PMID 9023104]
Other statements:
- YNCG0036W (located in cytosol) [curator inference: PMID 9023104]